Pathway: biotin biosynthesis
Organism: Rhodopirellula baltica (strain DSM 10527 / NCIMB 13988 / SH1)

Class: Cofactor biosynthesis

Sub-pathway: biotin from 7,8-diaminononanoate
Step 1 of 2: ATP-dependent dethiobiotin synthetase BioD, gene bioD (RB5694), UniProt Q7URG0, EC 6.3.3.3
  (7R,8S)-7,8-diammoniononanoate + CO2 + ATP = (4R,5S)-dethiobiotin + ADP + phosphate + 3 H(+) [RHEA:15805]
  Cofactors: Mg(2+)
  Location: Cytoplasm
  Function: Catalyzes a mechanistically unusual reaction, the ATP-dependent insertion of CO2 between the N7 and N8 nitrogen atoms of 7,8-diaminopelargonic acid (DAPA, also called 7,8-diammoniononanoate) to form a ureido ring.
  Evidence for the pathway: by sequence model
Step 2 of 2: Biotin synthase, gene bioB (RB10275), UniProt Q7UF84, EC 2.8.1.6
  (4R,5S)-dethiobiotin + (sulfur carrier)-SH + 2 reduced [2Fe-2S]-[ferredoxin] + 2 S-adenosyl-L-methionine = (sulfur carrier)-H + biotin + 2 5'-deoxyadenosine + 2 L-methionine + 2 oxidized [2Fe-2S]-[ferredoxin] [RHEA:22060]
  Cofactors: [4Fe-4S] cluster, [2Fe-2S] cluster
  Function: Catalyzes the conversion of dethiobiotin (DTB) to biotin by the insertion of a sulfur atom into dethiobiotin via a radical-based mechanism.
  Evidence for the pathway: by sequence model
